dTDP-3-amino-3,4,6-trideoxy-D-glucose (cpd08708) in ModelSEED biochemistry

formula C16H26N3O13P2, charge -1, mass 530.0

Formed in:
- L-Glutamate + dTDP-3-oxo-4,6-dideoxy-D-glucose <=> 2-Oxoglutarate + dTDP-3-amino-3,4,6-trideoxy-D-glucose (rxn04288, EC 2.6.1.-)
Consumed in:
- 2 S-Adenosyl-L-methionine + dTDP-3-amino-3,4,6-trideoxy-D-glucose <=> 2 S-Adenosyl-homocysteine + 2 H+ + dTDP-D-desosamine (rxn04289)
- 2 S-Adenosyl-L-methionine + dTDP-3-amino-3,4,6-trideoxy-D-glucose <=> 2 S-Adenosyl-homocysteine + 2 H+ + dTDP-alpha-D-desosamine (rxn14328)